Organism: Homo sapiens
Source: PhosphoSitePlus kinase-substrate dataset
Notation: residue and position, then seven residues on each side, with modifiable residues in lower case

Substrates (5):
- RBM17 (RNA binding motif protein 17): S222 EEQDRPRsPtGPsNs (in vivo and in vitro); S288 DATEkDAsKKsDsNP (in vivo and in vitro); S204 DsRPRsQsSKAAIPP (in vivo and in vitro); S62 IDLkRGGsSDDrQIV (in vivo and in vitro); S202 EEDsRPRsQsSKAAI (in vivo and in vitro); S266 QGLSTALsVEKTSKr in G-patch (in vivo and in vitro); S291 EkDAsKKsDsNPLTE (in vivo and in vitro); S48 kSQRTkQsTVLAPVI (in vivo and in vitro)
- NR5A1 (nuclear receptor subfamily 5 group A member 1): S203 EYPEPYAsPPQPGLP (in vivo)
- PTPN1 (protein tyrosine phosphatase non-receptor type 1): S243 DKRkDPssVDIkKVL in Y_phosphatase (in vitro); S50 RNRyRDVsPFDHsRI in Y_phosphatase (in vitro); S242 MDKRkDPssVDIkKV in Y_phosphatase (in vitro)
- SNRNP70 (small nuclear ribonucleoprotein U1 subunit 70): S226 yDERPGPsPLPHRDR (in vivo and in vitro)
- ABL1 (ABL proto-oncogene 1, non-receptor tyrosine kinase): T735 DTEWRSVtLPRDLQS (in vitro)

Kinase: CLK1 (CDC like kinase 1)
